Type: complex
Organism: Homo sapiens

Targets:
- [this complex] up-regulates Protein_maturation (phenotype) (indirect). PMID 34388369
- [this complex] up-regulates SEC61 complex (complex). PMID 9585408

Regulator: Signal peptidase complex, SEC11A variant
Identifier: SIGNOR-C582
Members: SEC11A, SPCS1, SPCS3, SPCS2